JAM3: innate immunity interactions
Curated in InnateDB. Organism: Homo sapiens.

- Complex of 3 interactors (physical association; ITGAM dna). enzyme linked immunosorbent assay, PMID 12208882